Relations of Homo sapiens RNF215 in Comparative Toxicogenomics Database, through Pathway Commons
This database curates links between chemicals and genes. Its gene-to-gene pairs are inferred by rule, often only because both genes are linked to the same chemical, so the cited papers may not show a direct effect.

RNF215 has its expression controlled by INS [PMID 28628672].
RNF215 is affected by 2,3,7,8-tetrachlorodibenzodioxine [PMID 29704546]; 3-isobutyl-1-methyl-7H-xanthine [PMID 28628672]; CH-223191 [PMID 29704546]; aristolochic acid A [PMID 33212167]; benzo[a]pyrene [PMID 27901495]; bisphenol F [PMID 28628672]; cisplatin [PMID 27392435]; dexamethasone [PMID 28628672]; dicrotophos [PMID 28302478]; indometacin [PMID 28628672]; niclosamide [PMID 36318118]; sunitinib [PMID 31533062]; temozolomide [PMID 31758290]; urethane [PMID 28818685].